SynGO synapse annotation of Grin3a
GO-CAM causal activity model. Organism: Mus musculus.
Rationale: Fig.2: "Cocaine Induces Changes in NMDAR Subunit Composition" - "These data together strongly favor an increase in the GluN2B to GluN2A ratio." - " a change in the GluN2A/GluN2B ratio is not sufficient to explain the lack of Ca2+ permeability observed following cocaine exposure (Figures 1D and 1E)." - " The I/V relationship of NMDAR-EPSCs in saline- and cocaine-treated mice overlap if measured in a Mg2+-free solution, suggesting an altered Mg2+ block after cocaine (Figure S3C). This finding could be explained by the presence of GluN2C/D or GluN3 subunits (Cull-Candy and Leszkiewicz, 2004)." - "In GluN3A-KO mice, but not in heterozygous controls, cocaine-evoked plasticity of NMDARs was absent, as demonstrated by the normal I/V curve of the NMDAR-EPSCs (Figures 3A and 3B )," - "These results suggest that the expression of cocaine-evoked plasticity of NMDAR requires an increase in both the GluN2B and GluN3A content.". Experimental description: "C57/BL6 mice (male and female) and NR3A heterozygotes and knockouts were injected with cocaine"
Gene products: Grin3a

Annotated activities:
1. transmitter-gated monoatomic ion channel activity involved in regulation of postsynaptic membrane potential, enabled by Grin3a [knockout, patch-clamp recording: PMID 24183704]
   occurs in: glutamatergic synapse (part of ventral tegmental area) [PMID 24183704]